Reaction: 2 3-hydroxyanthranilate (MNXM1108156) + 2 H(+) (MNXM1) + 3 O2 (MNXM735438) = Cinnavalininate (MNXM7176) + 3 H2O2 (MNXM732620)
Mass and charge balanced.
Compounds:
- 3-hydroxyanthranilate (MNXM1108156; chebi:36559), C7H6NO3, charge -1, SMILES NC1=C(C(=O)[O-])C=CC=C1O
- H(+) (MNXM1; mnx:PROTON), H, charge 1, SMILES [H+]
- O2 (MNXM735438; chebi:15379), O2, charge 0, SMILES O=O
- Cinnavalininate (MNXM7176; chebi:3715), C14H8N2O6, charge 0, SMILES NC1=C(C(=O)O)C2=NC3=C(C(=O)O)C=CC=C3OC2=CC1=O
- H2O2 (MNXM732620; chebi:16240), H2O2, charge 0, SMILES [H]OO[H]

The same reaction in each source database:
- ModelSEED: 3 O2 + 2 3-Hydroxyanthranilate = 3 H2O2 + Cinnavalininate

Names: Hydorogen-peroxide:hydrogen-peroxide oxidoreductase; catalase
EC numbers: 1.11.1.6 (catalase)
Source identifiers: ModelSEED rxn01932
MetaNetX MNXR134324
